Regulon: HexR regulon
Organism: Shewanella oneidensis MR-1
Source: RegPrecise 3
Regulator type: Transcription factor
Regulation mode: repressor (activator)
Size: 30 genes in 16 operons
Method: comparative genomics reconstruction; positions are relative to the first gene's start codon
Biological process: Central carbohydrate metabolism
Effector: 2-keto-3-deoxy-6-phosphogluconate
Regulator family: RpiR
Regulator locus tag: SO2490
Regulog: HexR - Shewanellaceae

Regulated operons:
- aceB-aceA. Site: TGGTAATTTAATTACGT at -351 (score 4.7). Genes: aceB (SO_1483): Malate synthase (EC 2.3.3.9); aceA (SO_1484): Isocitrate lyase (EC 4.1.3.1).
- nupC. Site: TTGAAATTAAACTCCAA at -125 (score 4.4). Genes: nupC (SO_1214): nucleoside transporter, NupC family.
- deoA-deoB-deoD. Site: TTGTAATATTGCTACAG at -85 (score 4.9). Genes: deoA (SO_1218): Thymidine phosphorylase (EC 2.4.2.4); deoB (SO_1219): Phosphopentomutase (EC 5.4.2.7); deoD (SO_1221): Purine nucleoside phosphorylase (EC 2.4.2.1).
- gnd. Site: TGGTAATTAAGTTACAA at -82 (score 5). Genes: gnd (SO_1902): 6-phosphogluconate dehydrogenase, decarboxylating (EC 1.1.1.44).
- cdd. Site: CTGTAACAAAATTACTA at -57 (score 4.9). Genes: cdd (SO_2791): cytidine deaminase.
- gcvT-gcvH-gcvP. Site: ATGTAAAAAAATTACAT at -320 (score 5.1). Genes: gcvT (SO_0779): Aminomethyltransferase (glycine cleavage system T protein) (EC 2.1.2.10); gcvH (SO_0780): Glycine cleavage system H protein; gcvP (SO_0781): Glycine dehydrogenase [decarboxylating] (glycine cleavage system P protein) (EC 1.4.4.2).
- tal-pgi. Site: TTGTAATTTTTTTACAT at -104 (score 5.3). Genes: tal (SO_3546): transaldolase; pgi (SO_3547): Glucose-6-phosphate isomerase (EC 5.3.1.9).
- phk. Site: TTGTAAGAAAATTACAA at -73 (score 5.4). Genes: phk (SO_3542): Xylulose-5-phosphate phosphoketolase (EC 4.1.2.9).
- mcp1. Site: CTGTAAATTTTTTACAG at -78 (score 4.7). Genes: mcp1 (SO_4557): methyl-accepting chemotaxis protein.
- ppsA. Site: TAGTAATAAAATTACAA at -113 (score 5.5). Genes: ppsA (SO_2644): Phosphoenolpyruvate synthase (EC 2.7.9.2).
- hexR. Site: TTGTAATATAACAACAG at -249 (score 5). Genes: hexR (SO_2490): Central carbohydrate metabolism transcription regulator HexR, RpiR family.
- gapB. Site: CTCTAATAAAATTACAG at -182 (score 5). Genes: gapB (SO_2347): NADPH-dependent glyceraldehyde-3-phosphate dehydrogenase (EC 1.2.1.13).
- zwf-pgl-edd-eda. Site: CTGTTGTTATATTACAA at -78 (score 5). Genes: zwf (SO_2489): Glucose-6-phosphate 1-dehydrogenase (EC 1.1.1.49); pgl (SO_2488): 6-phosphogluconolactonase (EC 3.1.1.31), eukaryotic type; edd (SO_2487): Phosphogluconate dehydratase (EC 4.2.1.12); eda (SO_2486): 2-dehydro-3-deoxyphosphogluconate aldolase (EC 4.1.2.14).
- gapA2. Site: TGGTAATTTTACTACCA at -49 (score 4.6). Genes: gapA2 (SO_2345): glyceraldehyde-3-phosphate dehydrogenase, type I.
- nqrA-nqrB-nqrC-nqrD-nqrE-nqrF. Site: TTGTTATAAAACTACAT at -181 (score 5). Genes: nqrA (SO_0902): NADH:ubiquinone oxidoreductase, Na translocating, alpha subunit; nqrB (SO_0903): NADH:ubiquinone oxidoreductase, Na translocating, hydrophobic membrane protein NqrB; nqrC (SO_0904): NADH:ubiquinone oxidoreductase, Na translocating, gamma subunit; nqrD (SO_0905): NADH:ubiquinone oxidoreductase, Na translocating, hydrophobic membrane protein NqrD; nqrE (SO_0906): NADH:ubiquinone oxidoreductase, Na translocating, hydrophobic membrane protein NqrE; nqrF (SO_0907): NADH:ubiquinone oxidoreductase, Na translocating, beta subunit.
- pykA. Site: TTGTAACTTTACTACAT at -76 (score 5). Genes: pykA (SO_2491): Pyruvate kinase (EC 2.7.1.40).
